Organism: Homo sapiens
Category: Drug Action

Compounds and other labels in the diagram
Trandolapril

Pathway: Trandolapril Drug Metabolism Action Pathway (PW144638)